A biochemical reaction

[Equation]
9,10-Dihydroxystearate + NADPH + Oxygen + H+ <=> 9,10,18-Trihydroxystearate + NADP+ + H2O

[Compounds]
- H2O (C00001, H2O)
- NADPH (C00005, C21H30N7O17P3)
- NADP+ (C00006, C21H29N7O17P3)
- Oxygen (C00007, O2)
- H+ (C00080, H)
- 9,10,18-Trihydroxystearate (C19621, C18H36O5)
- 9,10-Dihydroxystearate (C19622, C18H36O4)

[Substrate-product pairs]
- NADPH / NADP+ (RC00001)
- 9,10,18-Trihydroxystearate / 9,10-Dihydroxystearate (RC00797)

[Pathways]
- Cutin, suberine and wax biosynthesis (map00073)

This reaction is 9,10-dihydroxystearate,NADPH:oxygen oxidoreductase (18-hydroxylating).
KEGG reaction R09461

[Enzymes]
- (EC 1.14.-.-)

[Orthologs]
- fatty acid omega-hydroxylase (CYP94A1, K13407)

[Comment]
- fatty acid omega-hydroxylase
